Reaction: H2O + beta-Alanyl-N(pai)-methyl-L-histidine <-> beta-Alanine + N(pai)-Methyl-L-histidine (SABIO-RK)